Biotin biosynthesis in Priestia megaterium (strain DSM 319 / IMG 1521) (Bacillus megaterium)

Class: Cofactor biosynthesis

Member: Malonyl-[acyl-carrier protein] O-methyltransferase, gene bioC (BMD_3695), UniProt D5DIV9, EC 2.1.1.197
  malonyl-[ACP] + S-adenosyl-L-methionine = malonyl-[ACP] methyl ester + S-adenosyl-L-homocysteine [RHEA:17105]
  Function: Converts the free carboxyl group of a malonyl-thioester to its methyl ester by transfer of a methyl group from S-adenosyl-L-methionine (SAM). It allows to synthesize pimeloyl-ACP via the fatty acid synthetic pathway.
  Evidence for the pathway: by sequence model
